Pathway: L-histidine degradation into L-glutamate
Organism: Pyrobaculum arsenaticum (strain DSM 13514 / JCM 11321 / PZ6)

Class: Amino-acid degradation

Sub-pathway: N-formimidoyl-L-glutamate from L-histidine
Step 3 of 3: Imidazolonepropionase, gene hutI (Pars_1483), UniProt A4WKX3, EC 3.5.2.7
  4-imidazolone-5-propanoate + H2O = N-formimidoyl-L-glutamate [RHEA:23660]
  Cofactors: Zn(2+), Fe(3+)
  Location: Cytoplasm
  Evidence for the pathway: by sequence model
